Pathway figure: Wnt and FGF mediated epithelial mesenchymal crosstalk during lung development
Paper: Wnt and FGF mediated epithelial mesenchymal crosstalk during lung development. Thomas Volckaert, et al. Dev Dyn. ;244(3):342-366. PMC4344844, F2
Text mining of the figure suggests these Homo sapiens genes: PTEN, GRB2, GAB1, CTNNB1, MTOR

Caption: (A) The structure of the FGF receptor (FGFR). (B) FGFs signal through receptor tyrosine kinases, which have intrinsic protein tyrosine kinase activity in their cytosolic domains. Binding of dimeric FGFs causes receptor dimerization, which leads to a conformational shift in the receptor structure that activates the intracellular kinase domains and causes intermolecular transphosphorylation. These phosphorylated tyrosine residues then function as docking sites for adaptor proteins which themselves may be directly phosphorylated by FGFR, leading to the activation of multiple signal transduction pathways, including the PI3K-AKT pathway (blue), the Ras-Raf-Mek-Erk (MAPK) pathway (orange) and the phospholipase C/Ca2+pathway (green). (C) Proposed model for the different epithelial responses to FGF10 (migration) versus FGF7 (proliferation) via FGFR2b. FGF10 specifically induces phosphorylation of Y734 of FGFR2b, which leads to the recruitment of PI3K and SH3bp4 resulting in receptor recycling and sustained signaling. Y734 does not get phosphorylated in response to FGF7 leading to receptor degradation and transient signaling. See main text for details.
